Reaction: an L-alpha-amino acid (MNXM381) + 2-Oxo-8-methylthiooctanoic acid (MNXM3821) = a 2-oxo acid + L-tetrahomomethionine (MNXM730745)
Not balanced or not checked.
Compounds:
- an L-alpha-amino acid (MNXM381; chebi:59869), C2H4NO2*, charge 0, SMILES [*][C@H]([NH3+])C(=O)[O-]
- 2-Oxo-8-methylthiooctanoic acid (MNXM3821; chebi:80971), C9H16O3S, charge 0, SMILES CSCCCCCCC(=O)C(=O)O
- a 2-oxo acid (named as in the source reaction)
- L-tetrahomomethionine (MNXM730745; chebi:134634), C9H19NO2S, charge 0, SMILES CSCCCCCC[C@H]([NH3+])C(=O)[O-]

The same reaction in each source database:
- KEGG: 2-Oxo-8-methylthiooctanoic acid + L-Amino acid <=> Tetrahomomethionine + 2-Oxo acid

Names: tetrahomomethionine:2-oxo-acid aminotransferase
EC numbers: 2.6.1.-
Source identifiers: KEGG R08638
MetaNetX MNXR150361
